Coenzyme A biosynthesis in Francisella tularensis subsp. tularensis (strain FSC 198)

Class: Cofactor biosynthesis

Sub-pathway: CoA from (R)-pantothenate
Step 1 of 5: Type III pantothenate kinase 1, gene coaX1 (FTF0112), UniProt Q14JW3, EC 2.7.1.33
  (R)-pantothenate + ATP = (R)-4'-phosphopantothenate + ADP + H(+) [RHEA:16373]
  Cofactors: NH4(+), K(+)
  Location: Cytoplasm
  Function: Catalyzes the phosphorylation of pantothenate (Pan), the first step in CoA biosynthesis.
  Evidence for the pathway: by sequence model
Step 1 of 5: Type III pantothenate kinase 2, gene coaX2 (FTF1392), UniProt Q14GK8, EC 2.7.1.33
  (R)-pantothenate + ATP = (R)-4'-phosphopantothenate + ADP + H(+) [RHEA:16373]
  Cofactors: NH4(+), K(+)
  Location: Cytoplasm
  Function: Catalyzes the phosphorylation of pantothenate (Pan), the first step in CoA biosynthesis.
  Evidence for the pathway: by sequence model
Step 4 of 5: Phosphopantetheine adenylyltransferase, gene coaD (FTF0581), UniProt Q14IN9, EC 2.7.7.3
  (R)-4'-phosphopantetheine + ATP + H(+) = 3'-dephospho-CoA + diphosphate [RHEA:19801]
  Cofactors: Mg(2+)
  Location: Cytoplasm
  Evidence for the pathway: by sequence model
